Pathway: tricarboxylic acid cycle
Organism: Brucella ovis (strain ATCC 25840 / 63/290 / NCTC 10512)

Class: Carbohydrate metabolism

Sub-pathway: succinate from succinyl-CoA (ligase route)
Step 1 of 1: Succinate--CoA ligase [ADP-forming] subunit beta, gene sucC (BOV_1855), UniProt A5VSQ3, EC 6.2.1.5
  succinyl-CoA + ADP + phosphate => succinate + ATP + CoA [RHEA:17661]
  succinyl-CoA + GDP + phosphate => GTP + succinate + CoA [RHEA:22120]
  Cofactors: Mg(2+)
  Function: Succinyl-CoA synthetase functions in the citric acid cycle (TCA), coupling the hydrolysis of succinyl-CoA to the synthesis of either ATP or GTP and thus represents the only step of substrate-level phosphorylation in the TCA. The beta subunit provides nucleotide specificity of the enzyme and binds the substrate succinate, while the binding sites for coenzyme A and phosphate are found in the alpha subunit.
  Evidence for the pathway: by sequence model
